Left side:
- D-methionine [D-methionine zwitterion]: CHEBI:57932; formula C5H11NO2S, charge 0; SMILES CSCC[C@@H]([NH3+])C(=O)[O-]
- O2 [dioxygen]: CHEBI:15379; formula O2, charge 0; SMILES O=O
- H2O [water]: CHEBI:15377; formula H2O, charge 0; SMILES O
Right side:
- 4-methylsulfanyl-2-oxobutanoate [4-methylthio-2-oxobutanoate]: CHEBI:16723; formula C5H7O3S, charge -1; SMILES CSCCC(=O)C(=O)[O-]
- H2O2 [hydrogen peroxide]: CHEBI:16240; formula H2O2, charge 0; SMILES OO
- NH4(+) [ammonium]: CHEBI:28938; formula H4N, charge 1; SMILES [NH4+]
Reaction SMILES (left to right): CSCC[C@@H]([NH3+])C(=O)[O-].O=O.[H]O[H]>>CSCCC(=O)C(=O)[O-].[H]OO[H].[H][N+]([H])([H])[H]
Status: approved, chemically balanced.

Enzymes curated in Swiss-Prot (20 proteins, 20 organisms):
- Caenorhabditis elegans: daao-1, D-amino-acid oxidase (Q95XG9; physiological direction left-to-right; experimental; PMID:17140416, PMID:20564561)
- Candida boidinii (Yeast): DAO1, D-amino-acid oxidase (Q9HGY3; physiological direction left-to-right; experimental; PMID:11330678)
- Cryptococcus deuterogattii (strain R265) (Cryptococcus gattii VGII (strain R265)): DAO2, D-amino-acid oxidase 2 (A0A095C6S0; physiological direction left-to-right; experimental; PMID:26132227)
- Dictyostelium discoideum (Social amoeba): ddo-1, D-amino-acid oxidase (Q556W1; physiological direction left-to-right; experimental; PMID:29740415)
- Dugesia ryukyuensis (Freshwater planarian flatworm): daao, D-amino acid oxidase (T2HG31; physiological direction left-to-right; experimental; PMID:24434168)
- Glutamicibacter protophormiae (Brevibacterium protophormiae): dao, D-amino-acid oxidase (Q7X2D3; physiological direction left-to-right; experimental; PMID:17279391, PMID:24492954)
- Rasamsonia emersonii (Thermophilic fungus) (Talaromyces emersonii): DAO1, D-amino-acid oxidase (A0A499UB99; physiological direction left-to-right; experimental; PMID:31420577)
- Rhodotorula toruloides (Yeast) (Rhodosporidium toruloides): DAO1, D-amino-acid oxidase (P80324; physiological direction left-to-right; experimental; PMID:12021281, PMID:21053050, PMID:26132227)
- Sus scrofa (Pig): DAO, D-amino-acid oxidase (P00371; physiological direction left-to-right; experimental; PMID:16751595, PMID:24492954, PMID:28592826)
- Trigonopsis variabilis (Yeast): DAO1, D-amino-acid oxidase (Q99042; physiological direction left-to-right; experimental; PMID:20193780, PMID:20420682, PMID:21053050, PMID:23157298, PMID:31478186)
- Unknown prokaryotic organism: dao, D-amino-acid oxidase (A0A0E3JXD9; physiological direction left-to-right; experimental; PMID:25900453)
- Caenorhabditis briggsae: daao-1, D-amino-acid oxidase (A8XJ44; physiological direction left-to-right; by similarity)
- Cavia porcellus (Guinea pig): DAO, D-amino-acid oxidase (Q9Z1M5; physiological direction left-to-right; by similarity)
- Cricetulus griseus (Chinese hamster) (Cricetulus barabensis griseus): DAO, D-amino-acid oxidase (Q9Z302; physiological direction left-to-right; by similarity)
- Homo sapiens (Human): DAO, D-amino-acid oxidase (P14920; physiological direction left-to-right; by similarity)
- Macaca fascicularis (Crab-eating macaque) (Cynomolgus monkey): DAO, D-amino-acid oxidase (A2V9Y8; physiological direction left-to-right; by similarity)
- Mus musculus (Mouse): Dao, D-amino-acid oxidase (P18894; physiological direction left-to-right; by similarity)
- Oryctolagus cuniculus (Rabbit): DAO, D-amino-acid oxidase (P22942; physiological direction left-to-right; by similarity)
- Rattus norvegicus (Rat): Dao, D-amino-acid oxidase (O35078; physiological direction left-to-right; by similarity)
- Streptomyces coelicolor (strain ATCC BAA-471 / A3(2) / M145): dao, D-amino-acid oxidase (Q9X7P6; physiological direction left-to-right; curator inference)

Literature: PMID:31420577, PMID:16751595, PMID:17279391

These participants make up RHEA:78207: D-methionine + O2 + H2O = 4-methylsulfanyl-2-oxobutanoate + H2O2 + NH4(+)
Gene Ontology function: GO:0003884 D-amino-acid oxidase activity
Specific form of: a D-alpha-amino acid + O2 + H2O = a 2-oxocarboxylate + H2O2 + NH4(+) (RHEA:21816)
